EC 3.5.1.131: 1-carboxybiuret hydrolase

Reaction catalysed:
- 1-carboxybiuret + H2O = urea-1,3-dicarboxylate + NH4(+)
Comments:
- The enzyme, characterized from the bacterium Pseudomonas sp ADP, participates in the degradation of cyanuric acid, an intermediate in the degradation of s-triazine herbicides such as atrazine [2-chloro-4-(ethylamino)-6-(isopropylamino)-1,3,5-triazine].
- The enzyme is a heterotetramer composed of a catalytic subunit (AtzE) and an accessory subunit (AtzG) that stabilizes the complex.
Class: Hydrolases (EC 3.-.-.-) > Acting on carbon-nitrogen bonds, other than peptide bonds (EC 3.5.-.-) > In linear amides (EC 3.5.1.-)
Rhea reactions: 1-carboxybiuret + H2O = urea-1,3-dicarboxylate + NH4(+) (RHEA:58900)
Pathways recorded on its proteins:
- Xenobiotic degradation; atrazine degradation (1)

Swiss-Prot proteins (1 in 1 organisms):
- Pseudomonas sp. (strain ADP): atzE (Q936X3)
